dTDP-beta-L-digitoxose (cpd35590) in ModelSEED biochemistry

formula C16H24N2O14P2, charge -2, mass 530.318; SMILES Cc1cn([C@H]2C[C@H](O)[C@@H](COP(=O)([O-])OP(=O)([O-])O[C@@H]3C[C@@H](O)[C@@H](O)[C@H](C)O3)O2)c(=O)[nH]c1=O; InChIKey GLUZBIYLBPDBPE-MDRVADGTSA-L

MetaCyc CPD-17506

Consumed in:
- NADP + dTDP-beta-L-digitoxose <=> NADPH + H+ + dTDP-4-dehydro-2,6-dideoxy-alpha-L-glucose (rxn40673)
- Jadomycin A + dTDP-beta-L-digitoxose <=> H+ + dTDP + Jadomycin B (rxn46065)